Ortholog: DamX protein
KEGG ortholog K03112
Symbol: damX

[Functional classification]
- KEGG Orthology (KO) > Not Included in Pathway or Brite > Poorly characterized > General function prediction only

[Genes in model organisms]
- Escherichia coli K-12 MG1655: damX
- Pseudomonas aeruginosa PAO1: PA5037

[Cross-references]
- COG: COG3266

[References]
- Arends SJ et al. Discovery and characterization of three new Escherichia coli septal ring proteins that contain a SPOR domain: DamX, DedD, and RlpA. J Bacteriol 192:242-55 (2010) doi:10.1128/JB.01244-09
